Organism: Homo sapiens
EC: 1.1.99.2
Location: Mitochondrion
General function: Involved in 2-hydroxyglutarate dehydrogenase activity
Domains: DAO (PF01266)

Reactions
L-2-Hydroxyglutaric acid + acceptor = Oxoglutaric acid + reduced acceptor (experimental data)
reaction R03534 (experimental data)

Associated metabolites
FAD; L-2-Hydroxyglutaric acid; Oxoglutaric acid; FADH; 2-Hydroxyglutarate

Pathways
Butanoate metabolism (map00650); The oncogenic action of D-2-hydroxyglutarate in  Hydroxygluaricaciduria (SMP02359); The oncogenic action of L-2-hydroxyglutarate in  Hydroxygluaricaciduria (SMP02358)

Gene Ontology
Biological process: cellular protein metabolic process; 2-oxoglutarate metabolic process
Cellular component: integral to mitochondrial inner membrane
Function: oxidoreductase activity; catalytic activity
Molecular function: 2-hydroxyglutarate dehydrogenase activity

References
PMID 14702039, PMID 15489334, PMID 19608861, PMID 15548604, PMID 16005139, PMID 15385440, PMID 16134148

Protein: L-2-hydroxyglutarate dehydrogenase, mitochondrial (gene L2HGDH, UniProt Q9H9P8, HMDBP02492, locus 14q21.3); also called Duranin